A mathematical model

Component contraction
  delta_L_sec = L_mtc - L_cc - L_m
  f_sec = {F_1 / (exp(k_sh) - 1) * (exp(k_sh * delta_L_sec / delta_L_sec1) - 1) if delta_L_sec > 0 and delta_L_sec < delta_L_sec1; F_1 + k * (delta_L_sec - delta_L_sec1) if delta_L_sec <= delta_L_sec1}
  v_cc = 1 / f_v * f_sec / (A * f_L * F_im)
  d(L_cc)/dtime = v_cc
  f_v = (v_max - v_cc) / (v_max + v_cc * curv)
  f_L = {f_c / (L_2 - L_1) * (L_cc - L_1) if L_cc >= L_1 and L_cc <= L_2; (1 - f_c) / (-L_2) * (L_cc - L_2) if L_cc > L_2 and L_cc <= 0; 1 if L_cc > 0 and L_cc <= L_3; (-1) / (L_4 - L_3) * (L_cc - L_3) if L_cc > L_3 and L_cc <= L_4}
  L_mtc = {0.29 if time <= 1; 0.22 if time > 1 and time < 5; otherwise 0.19}

This is Nonlinearities make a difference: comparison of two common Hill-type models with real muscle (CellML model).

Publication: PMID 18049823

This CellML model represents the [CC] model from the original published paper. Parameter values have been taken from table 2, SOL1 for the [CC] model. The CellML model runs in OpenCell to recreate the published results. The units have been checked and are consistent. The model will not run in COR due to the presence of differential algebraic equations - or "circular arguments".
ABSTRACT: Compared to complex structural Huxley-type models, Hill-type models phenomenologically describe muscle contraction using only few state variables. The Hill-type models dominate in the ever expanding field of musculoskeletal simulations for simplicity and low computational cost. Reasonable parameters are required to gain insight into mechanics of movement. The two most common Hill-type muscle models used contain three components. The series elastic component is connected in series to the contractile component. A parallel elastic component is either connected in parallel to both the contractile and the series elastic component (model [CC+SEC]), or is connected in parallel only with the contractile component (model [CC]). As soon as at least one of the components exhibits substantial nonlinearities, as, e.g., the contractile component by the ability to turn on and off, the two models are mechanically different. We tested which model ([CC+SEC] or [CC]) represents the cat soleus better. Ramp experiments consisting of an isometric and an isokinetic part were performed with an in situ cat soleus preparation using supramaximal nerve stimulation. Hill-type models containing force-length and force-velocity relationship, excitation-contraction coupling and series and parallel elastic force-elongation relations were fitted to the data. To test which model might represent the muscle better, the obtained parameters were compared with experimentally determined parameters. Determined in situations with negligible passive force, the force-velocity relation and the series elastic component relation are independent of the chosen model. In contrast to model [CC+SEC], these relations predicted by model [CC] were in accordance with experimental relations. In conclusion model [CC] seemed to better represent the cat soleus contraction dynamics and should be preferred in the nonlinear regression of muscle parameters and in musculoskeletal modeling.
The original paper is cited below:
Nonlinearities make a difference: comparison of two common Hill-type models with real muscle, Tobias Siebert, Christian Rode, Walter Herzog, Olaf Till and Reinhard Blickhan, 2008, Biological Cybernetics , 98, 133-143. PubMed ID: 18049823